# CCAAT-binding factor complex
Organism: Drosophila melanogaster
Complex Portal accession: CPX-2767
Also called: CBF domain transcription factor; Nuclear factor Y-box complex; NF-Y complex

Transcription factor complex which binds to the 5'-CCAAT-3' box motif found in the promoters of its target genes to regulate their expression. Important for developmental processes such as eye disc development.

Gene Ontology: CCAAT-binding factor complex (GO:0016602); regulation of transcription, DNA-templated (GO:0006355); DNA-binding transcription factor activity (GO:0003700); transcription cis-regulatory region binding (GO:0000976); nucleus (GO:0005634)

Components:
Nf-YB (UniProt Q8ST61)
Nf-YA (UniProt Q9VSY9)
Nf-YC (UniProt Q9W3V9)

Comment: PSI-XML 2.5 interaction id 6524
Evidence: biological system reconstruction evidence based on inference from background scientific knowledge used in manual assertion (ECO:0005547)
References: PMID 17216611, PMID 23470843, PMID 24359758